Network map of Elabela signaling pathway in physiological and pathological conditions
The network map of Elabela signaling pathway in physiological and pathological conditions. Shobha Dagamajalu, et al. J Cell Commun Signal. 2022 Mar;16(1):145-154. PMC8688647, F6

Schematic representation of Elabela mediated receptor dependent signaling mechanism involved in protection against diabetic cardiomyopathy, prevention of preeclampsia during pregnancy and protection against fibrosis, apoptosis and oxidative stress in cardiac ischemia reperfusion injury

Text mining of the figure suggests these Homo sapiens genes: MAPK3, MMP9, VIM, APLNR, PIK3CA, AKT1, COL3A1, BAX, CASP3, COL1A1, CYCS, BCL2, NOS3, MMP2, FOXO3, TNF, CCL2, SIRT3, SOD2, MICE
